Ubiquitin-mediated IKK activation and Bcl10 autophagy in the T cell signaling pathway
NEMO Family of Proteins as Polyubiquitin Receptors: Illustrating Non-Degradative Polyubiquitination’s Roles in Health and Disease. Chuan-Jin Wu, et al. Cells. 2025 Feb;14(4). PMC11854354, F3

Ubiquitin-mediated IKK activation and Bcl10 autophagy in the T cell signaling pathway. The binding of the TCR to the antigen peptide presented by MHC molecules (p-MHC) induces T cell activation and leads to the initiation of a T cell response. When TCR:pMHC binding occurs, the TCR complex is phosphorylated by Lck. Phosphorylated signaling motifs in the TCR complex recruit the ZAP70 kinase. The recruitment of ZAP70 and its phosphorylation by Lck causes its activation. ZAP70 then phosphorylates the adaptor protein LAT, which recruits additional signaling effectors that become activated, leading to PKCθ activation. The activated PKCθ phosphorylates CARMA1 in the CARMA1-Bcl10-MALT1 complex, inducing K63-linked or linear ubiquitination of Bcl10, which in turn binds to NEMO in the IKK complex. The formation of supercomplexes leads to liquid phase separation, which is presented as punctate cytosolic structures called POLKADOTS under a microscope [104]. The liquid phase separation and ubiquitin-mediated NEMO conformational changes induce IKKβ activation that triggers IκB phosphorylation, ubiquitination, and proteasomal degradation, then NF-κB activation. Subsequently, the complexes encompassing ubiquitinated Bcl10 undergo autophagy that leads to Bcl10 lysosomal degradation and the inhibition of T cell signaling-induced NF-κB and MAPK activation

Candidate Homo sapiens genes, from OCR of the figure and alias matching: LCK, ZAP70, BCL10, MALT1, FUSE
